Alkenyl-Thiohydroximate-O-Sulfates (cpd22336) in ModelSEED biochemistry

formula C3H3NO4RS2, charge -2; SMILES C=C*C(=S)[N-]OS(=O)(=O)[O-]

Synonyms: a (Z)-N-(sulfonatooxy)alkenimidothioate; a thiohydroximate-O-sulfate with a terminal alkene; an N-(sulfonatooxy)alkenimidothioic acid with a terminal double bond; an alkenyl-thiohydroximate-O-sulfate

MetaCyc Alkenyl-Thiohydroximate-O-Sulfates; ChEBI 183084

Formed in:
- H2O + alkenyl-glucosinolate <=> D-Glucose + H+ + Alkenyl-Thiohydroximate-O-Sulfates (rxn42550)
Consumed in:
- Alkenyl-Thiohydroximate-O-Sulfates <=> Sulfate + EPITHIONITRILES (rxn24646)
- Alkenyl-Thiohydroximate-O-Sulfates <=> Sulfate + an alkenyl isothiocyanate (rxn56686)